FAM116B: innate immunity interactions
Curated in InnateDB. Organism: Homo sapiens.

- APP interacts with FAM116B (physical association). protein array, PMID 21832049